Post-squalene cholesterol biosynthetic pathway
Oxysterols and Retinal Degeneration in a Rat Model of Smith-Lemli-Opitz Syndrome: Implications for an Improved Therapeutic Intervention. Steven J. Fliesler, et al. Molecules. 2018 Oct;23(10):2720. PMC6222618, F1

Post-squalene cholesterol biosynthetic pathway. Site of enzymatic inhibition by AY9944 is indicated as well as the locus of the defect in Smith-Lemli-Opitz syndrome (SLOS) at the level of DHCR7. Structures of cholesterol (Chol), 7-dehydrocholesterol (7DHC), and numbering for nomenclature are shown. EBP, 3β-hydroxysterol- ∆8,∆7-isomerase; DHCR24, 3β-hydroxysterol-∆24-reductase; SC5D, sterol-C5-desaturase; DHCR7, 3β-hydroxysterol-∆7-reductase.

Possible Homo sapiens genes, matched automatically to the figure's text: DHCR24, EBP, SC5D
